MNXR205753: reaction in the MetaNetX namespace

Reaction: Peptidyl-Allysyl-Peptide + NH4(+) + H2O2 = Peptidyl-L-Lysyl-Peptide + O2 + H2O
Not balanced or not checked.

The same reaction in each source database:
- VMH HMR_9545: Water + O2 + h + Peptidyl-L-Lysyl-Peptide => Hydrogen peroxide + Ammonium + Peptidyl-Allysyl-Peptide
